# PreQ1 regulon

Organism: Streptococcus dysgalactiae subsp. equisimilis GGS_124
Source: RegPrecise 3
Regulator type: RNA regulatory element
Size: 2 genes in 1 operons
Method: comparative genomics reconstruction; positions are relative to the first gene's start codon

Regulated operons:
Operon iunH-qrtT
  Element: TCCTGGACTGGTTCG... at -227 (score 48.3)
  iunH (SDEG_0227): preQ1-regulated inosine-uridine nucleoside hydrolase (EC 3.2.2.1)
  qrtT (SDEG_0226): Substrate-specific component STY3230 of queuosine-regulated ECF transporter

Biological process: Queuosine biosynthesis
Effector: Pre-queuosine1
Regulator family: RF00522
Regulog: PreQ1 - Streptococcaceae
